RHEA:51100: (7Z,10Z,13Z,16Z,19Z)-docosapentaenoate + reduced [NADPH--hemoprotein reductase] + O2 = 16,17-epoxy-(7Z,10Z,13Z,19Z)-docosatetraenoate + oxidized [NADPH--hemoprotein reductase] + H2O + H(+)

Left side:
- (7Z,10Z,13Z,16Z,19Z)-docosapentaenoate: CHEBI:77224; formula C22H33O2, charge -1; SMILES CC/C=C\C/C=C\C/C=C\C/C=C\C/C=C\CCCCCC(=O)[O-]
- reduced [NADPH--hemoprotein reductase]: GENERIC:11964; reactive part FMNH2 (CHEBI:57618)
- O2 [dioxygen]: CHEBI:15379; formula O2, charge 0; SMILES O=O
Right side:
- 16,17-epoxy-(7Z,10Z,13Z,19Z)-docosatetraenoate [(7Z,10Z,13Z,19Z)-16,17-epoxydocosatetraenoate]: CHEBI:133936; formula C22H33O3, charge -1; SMILES CC/C=C\CC1OC1C/C=C\C/C=C\C/C=C\CCCCCC(=O)[O-]
- oxidized [NADPH--hemoprotein reductase]: GENERIC:11965; reactive part FMN (CHEBI:58210)
- H2O [water]: CHEBI:15377; formula H2O, charge 0; SMILES O
- H(+) [hydron]: CHEBI:15378; formula H, charge 1; SMILES [H+]
Reaction SMILES (left to right): CC/C=C\C/C=C\C/C=C\C/C=C\C/C=C\CCCCCC(=O)[O-].CC1=C(C)C=C2C(=C1)NC1=C(NC(=O)NC1=O)N2C[C@H](O)[C@H](O)[C@H](O)COP(=O)([O-])[O-].O=O>>CC/C=C\CC1OC1C/C=C\C/C=C\C/C=C\CCCCCC(=O)[O-].CC1=C(C)C=C2C(=C1)/N=C1/C(=O)[N-]C(=O)N=C1N2C[C@H](O)[C@H](O)[C@H](O)COP(=O)([O-])[O-].[H]O[H].[H+]
Status: approved, chemically balanced.

Enzymes curated in Swiss-Prot (2 proteins, 1 organisms):
- Homo sapiens (Human): CYP4F8, Cytochrome P450 4F8 (P98187; physiological direction left-to-right; experimental; PMID:16112640); CYP4F12, Cytochrome P450 4F12 (Q9HCS2; physiological direction left-to-right; experimental; PMID:16112640)

Literature: PMID:16112640
